MNXR136436: rbs_76

Reaction: 5-enolpyruvyl-3-phosphoshikimate (MNXM10302) = chorismate (MNXM337) + phosphate (MNXM9)
Not balanced or not checked.
Compounds:
- 5-enolpyruvyl-3-phosphoshikimate (MNXM10302; seedM:cpd16125)
- chorismate (MNXM337; chebi:29748), C10H8O6, charge -2, SMILES C=C(O[C@@H]1C=C(C(=O)[O-])C=C[C@H]1O)C(=O)[O-]
- phosphate (MNXM9; chebi:43474), HO4P, charge -2, SMILES [H]OP(=O)([O-])[O-]

The same reaction in each source database:
- ModelSEED rxn11038 (rbs_76): 5-enolpyruvyl-3-phosphoshikimate = Phosphate + Chorismate
